Organism: Homo sapiens
Location: Membrane; Multi-pass membrane protein
General function: Involved in G-protein coupled receptor activity
Specific function: Gustducin-coupled strychnine receptor implicated in the perception of bitter compounds in the oral cavity and the gastrointestinal tract. Signals through PLCB2 and the calcium- regulated cation channel TRPM5
Domains: TAS2R (PF05296)

## Associated metabolites
Calcium

## Gene Ontology
Component: cell part; integral to membrane; intrinsic to membrane; membrane part
Function: g-protein coupled receptor activity; receptor activity; signal transducer activity; molecular transducer activity; transmembrane receptor activity
Process: sensory perception of taste; sensory perception of chemical stimulus; sensory perception; neurological system process; system process; multicellular organismal process; g-protein coupled receptor protein signaling pathway; cell surface receptor linked signaling pathway; signaling pathway; signaling

## References
PMID 15489334, PMID 10761934, PMID 15496549, PMID 10761935, PMID 15759003, PMID 12139982, PMID 11696554, PMID 12581520

Protein: Taste receptor type 2 member 10 (gene TAS2R10, UniProt Q9NYW0, HMDBP08038, locus 12p13); also called T2R10, TRB2, Taste receptor family B member 2